Pathway: dimethylallyl diphosphate biosynthesis
Organism: Treponema pallidum subsp. pallidum (strain SS14)

Class: Isoprenoid biosynthesis

Sub-pathway: dimethylallyl diphosphate from (2E)-4-hydroxy-3-methylbutenyl diphosphate
Step 1 of 1: 4-hydroxy-3-methylbut-2-enyl diphosphate reductase, gene ispH (TPASS_0547), UniProt B2S3D9, EC 1.17.7.4
  isopentenyl diphosphate + 2 oxidized [2Fe-2S]-[ferredoxin] + H2O = (2E)-4-hydroxy-3-methylbut-2-enyl diphosphate + 2 reduced [2Fe-2S]-[ferredoxin] + 2 H(+) [RHEA:24488]
  dimethylallyl diphosphate + 2 oxidized [2Fe-2S]-[ferredoxin] + H2O = (2E)-4-hydroxy-3-methylbut-2-enyl diphosphate + 2 reduced [2Fe-2S]-[ferredoxin] + 2 H(+) [RHEA:24825]
  Cofactors: [4Fe-4S] cluster
  Function: Catalyzes the conversion of 1-hydroxy-2-methyl-2-(E)-butenyl 4-diphosphate (HMBPP) into a mixture of isopentenyl diphosphate (IPP) and dimethylallyl diphosphate (DMAPP). Acts in the terminal step of the DOXP/MEP pathway for isoprenoid precursor biosynthesis.
  Evidence for the pathway: by sequence model
